XDH1 Scer Xylitol dehydrogenase involved in xylulose catabolism
Organism: Saccharomyces cerevisiae S288C
Type: Gene Ontology causal activity model

Activities:
1. D-xylulose reductase activity, enabled by S000133140 [PMID 20485559]
   occurs in: cellular_component [GO_REF:0000015]
   part of: xylulose catabolic process [PMID 20485559]

Gene products: S000133140